Target family: WD repeat-containing proteins
Class: protein

Members:
- NACHT and WD repeat domain containing 1: NWD1 (NACHT and WD repeat domain containing 1)
- WD repeat domain 5: WDR5 (WD repeat domain 5)